# Isoniazid + Pyruvate <=> Isoniazid pyruvate + H2O
KEGG reaction R08253

Equation
Isoniazid + Pyruvate <=> Isoniazid pyruvate + H2O

Compounds
* H2O (C00001, H2O)
* Pyruvate (C00022, C3H4O3)
* Isoniazid (C07054, C6H7N3O)
* Isoniazid pyruvate (C16624, C9H9N3O3)

Substrate-product pairs
* Pyruvate / Isoniazid pyruvate (RC01000)
* Isoniazid / Isoniazid pyruvate (RC02231)

Pathways
* Drug metabolism - other enzymes (map00983)

Comment
* unclear reaction
